Cholesterol, VLDL
Mus musculus, Comparative Toxicogenomics Database, MeSH D015243

Interactions in context:
- [APOE gene mutant form affects the susceptibility to Folic Acid] which results in increased abundance of Cholesterol, VLDL (PMID 17118406)
- ATP7B protein affects the abundance of Cholesterol, VLDL (PMID 17205981)
- [Acrolein results in increased abundance of Cholesterol, VLDL] which results in decreased expression of and results in decreased activity of LIPC protein (PMID 20034506)
- PPARGC1B results in increased abundance of Cholesterol, VLDL (PMID 17932310)

Effects on cell and tissue processes:
- [Folic Acid deficiency results in decreased cholesterol homeostasis] which results in increased abundance of Cholesterol, VLDL, in Serum (PMID 30153273)
- [4-hydroxyphenyl 4-isopropoxyphenylsulfone affects cholesterol metabolic process] which results in increased abundance of Cholesterol, VLDL, in Serum (PMID 39298647)
- [Estradiol affects cholesterol metabolic process] which results in increased abundance of Cholesterol, VLDL, in Serum (PMID 39298647)
- [4-(2-(2-chloro-4-((5-cyclopropyl-3-(2,6-dichlorophenyl)-4-isoxazolyl)methoxy)phenyl)cyclopropyl)benzoic acid results in increased lipid homeostasis] which results in decreased abundance of Cholesterol, VLDL, in Plasma (PMID 22918042)
- [4-(((6-((5-cyclopropyl-3-(2,6-dichlorophenyl)-4-isoxazolyl)methoxy)-2-(trifluoromethyl)-3-pyridinyl)methylamino)methyl)benzoic acid results in increased lipid homeostasis] which results in decreased abundance of Cholesterol, VLDL, in Plasma (PMID 22918042)
- [WAY-362450 results in increased lipid homeostasis] which results in decreased abundance of Cholesterol, VLDL, in Plasma (PMID 22918042)
- [diminazene aceturate affects regulation of cholesterol metabolic process] which results in decreased abundance of Cholesterol, VLDL, in Blood (PMID 25301841)
